A biochemical reaction

[Equation]
Caffeine + NADH + H+ + Oxygen <=> 1,7-Dimethylxanthine + NAD+ + Formaldehyde + H2O

[Compounds]
- H2O (C00001, H2O)
- NAD+ (C00003, C21H28N7O14P2)
- NADH (C00004, C21H29N7O14P2)
- Oxygen (C00007, O2)
- Formaldehyde (C00067, CH2O)
- H+ (C00080, H)
- Caffeine (C07481, C8H10N4O2)
- 1,7-Dimethylxanthine (C13747, C7H8N4O2)

[Substrate-product pairs]
- NAD+ / NADH (RC00001)
- Caffeine / 1,7-Dimethylxanthine (RC00334)
- Formaldehyde / Caffeine (RC01797)

[Pathways]
- Caffeine metabolism (map00232)
- Metabolic pathways (map01100)
- Biosynthesis of secondary metabolites (map01110)
- Microbial metabolism in diverse environments (map01120)

[Modules]
- Caffeine degradation, caffeine => xanthine (M00915)

Name of this reaction: caffeine:oxygen oxidoreductase (N3-demethylating)
KEGG reaction R07954

[Enzymes]
- methylxanthine N3-demethylase (EC 1.14.13.179)

[Orthologs]
- methylxanthine N3-demethylase (ndmB, K21723)
